Decreased testosterone by the fetal Leydig cells, Dysgensis of fetal Leydig cells
Key event 540, AOP-Wiki

Level of organisation: Organ
Component: process abnormal fetal Leydig cell differentiation (MP:0013603), action increased
Component: process Testicular dysgenesis (HP:0008715), action increased

Part of:
- Modulation of Adult Leydig Cell Function Subsequent to Hypermethylation in the Fetal Testis (AOP 74, as key event)